Sunitinib (part 2 of 2)
Homo sapiens, Comparative Toxicogenomics Database, MeSH D000077210

- EDEM2, EDN1, EDNRA, EEF1A2, EEF1AKMT1, EEF1AKMT2, EFCAB11, EFCAB7, EFEMP1, EFHC2, EFHD2, EFNA1, EFNA2, EFNA5, EFNB3, EFS, EGF, EGFEM1P, EGFR, EGR1, EHBP1L1, EHD2, EID1, EIF2AK2, EIF2AK3, EIF2AK4, EIF3K, EIF4E2, EIF4EBP2, EIF5B, ELK3, ELL2, ELOVL7, ELP4, ELP6, EMB, EMC1, EMC10, EME1, EMID1, EMILIN2, EML1, EML2, EML5, EMP2, EMP3, ENC1, ENO3, ENOSF1, ENSA, ENTPD7, ENTREP2, EOGT, EPAS1, EPB41L3, EPCAM, EPDR1, EPHA1, EPHB2, EPHB4, EPHX1, EPHX4, EPN3, EPS8L1, EPSTI1, ERBB3, ERBB4, ERC1, ERCC1, ERCC6L, ERCC6L2-AS1, ERF, ERI2, ERI3, ERICH5, ERMP1, ERV3-1, ESCO2, ESD, ESPL1, ETFA, ETFB, ETFDH, ETNK1, ETNK2, ETV1, ETV4, EVC, EVC2, EWSR1, EXO5, EXOC3L2, EXOC6B, EXOG, EXOSC2, EXOSC4, EXOSC9, EXTL1, EXTL2, EYA1, EZH2, F10, F2R, FA2H, FAAH, FAAP24, FABP3, FABP5, FADS3, FAM110A, FAM110D, FAM111A, FAM111B, FAM114A1, FAM120A, FAM133A, FAM149A, FAM151B, FAM161B, FAM168A, FAM169A, FAM184A, ZBED8, FAM209B, FAM20A, MIMS2, FAM221A, FAM229B, FAM241B, FAM3A, FAM43A, FAM43B, FAM47E, FAM53A, RUMY1, RUMY2, RUMY4, SACK1D, SACK1H, FAM86C1P, FAM86JP, TSLIG3A, TSLIG3C, FANCA, FANCC, FANCD2, FANCG, FANCI, FANCL, FANCM (PMID 31533062)
- FASTKD1, FASTKD2, FASTKD3, FAXC, FAXDC2, FBF1, FBLN1, FBLN5, FBN1, FBXL16, FBXL22, FBXL5, FBXL8, FBXO16, FBXO34, FBXO41, FBXO5, FBXO6, FCHSD1, FCSK, FDX2, FDXACB1, FECH, FEN1, FERMT1, FERRY3, FGD1, FGD4, FGD6, FGF12, FGF13-AS1, FGF14-AS2, FGF5, FGF7, FGF7P3, FGFR1, FGFRL1, FH, FHIP2B, FHL1, FHL2, FHL3, FHOD1, FIGNL1, FIRRM, FITM1, FITM2, FJX1, FKBP10, FKBP11, FKBP14, FKBP1B, FKBP3, FKBP7, FKRP, FLNB, FLT1, FMN1, FMO4, FN1, FNDC4, FNDC5, FOSB, FOSL2, FOXM1, FOXO1, FOXO4, FOXRED1, FOXRED2, FREM1, FREM2, FRK, FRMD4A, FRMD4B, FRMD5, FRMPD1, FRMPD4, FRY, FRZB, FSIP2, FST, FSTL1, FUBP1, FUCA1, FUOM, FXYD1, G2E3, GABRB3, GADD45B, GADD45G, GAL3ST3, GALM, GALNT13, GALNT16, GALNT5, GALNT8, GAS2, GAS2L1, GAS2L3, GASK1B, GATA5, GATA6, GATD3, GCHFR, GCNT2, GDF11, GDF2, GDPGP1, GEM, GEMIN6, GFM2, GGCT, GGH, GGT7, GINS1, GINS2, GINS4, GIPR, GJA5, GJC1, GLA, GLB1L2, GLCE, GLDC, GLI3, GLIPR2, GLMP, GLRX, GLRX2, GLS, GLUD2, GMIP, GMNN, GMPR, GNAI2, GNAL, GNB4, GNG10, GNG11, GNG12, GNG12-AS1, GNG8, GNL3L, GOLIM4, GOLPH3L, GON7, GPAA1, GPC1, GPC2, GPC4 (PMID 31533062)
- GPC6, GPD1, GPER1, GPKOW, GPR137, GPR137C, GPR143, GPR183, GPR22, GPR27, GPR39, GPR63, GPR85, GPRASP3, GPRC5A, GPSM2, GPX3, GRAMD1B, GRAMD2B, GRB7, GRID1, GRIK5, GRIN2B, GRIN3A, GSAP, GSE1, GSN, GSTA4, GSTM2, GSTM3, GSTM4, GSTO1, GSTZ1, GTF2H5, GTF2IP4, GTF3C6, GTSE1, GUCY1B1, GULP1, GUSB, GXYLT2, GYG1, H1-2, H1-3, H1-4, H1-5, H2AC12, H2AC14, H2AC20, H2AC21, H2AC6, H2AC7, H2AP, H2AX, H2AZ2, H2BC15, H2BC17, H2BC18, H2BC21, H2BC5, H2BC9, HACL1, HAND1, HAPLN1, HAPLN3, HAPLN4, HASPIN, HAUS1, HAUS2, HAUS5, HAUS7, HAUS8, HBEGF, HCN4, HCST, HDAC1, HDAC10, HDAC5, HDAC9, HDX, HECW2, HELLS, HENMT1, HEPH, HERC6, HESX1, HEXB, HEY1, HFM1, HIBADH, HIBCH, HIF1A, HIPK2, HIRIP3, HIVEP1, HIVEP3, HJURP, HJV, HLA-A, HLA-C, HMG20B, HMGA1, HMGA2, HMGB1, HMGB2, HMGB3, HMGCLL1, HMGN1, HMGN2, HMGN3, HMMR, HNMT, HNRNPA1, HNRNPA2B1, HNRNPH1, HNRNPL, HNRNPM, HNRNPR, HOGA1, HOOK2, HOPX, HOXB2, HOXC6, HPCAL1, HPDL, HPF1, HPN, HR, HROB, HS2ST1, HS3ST3A1, HS3ST5, HS6ST3, HSCB, HSD17B10, HSD17B11, HSD17B4, HSD17B8, HSD3B7, HSPA2, HSPB1, HSPB2, HSPB3, HSPB7, HTATIP2, HTRA3, HUNK, HUS1, HYAL1, HYAL2 (PMID 31533062)
- HYAL3, HYI, HYKK, HYLS1, ICA1, ICA1L, ICAM4, ICAM5, IDH2, IDH3G, IER3, IFI16, IFI27L2, IFI6, IFIT1, IFITM1, IFITM2, IFITM3, IFNAR2, IFNGR2, IFNLR1, IFT27, IFT56, IFT57, IFT70B, IFT74, IFT80, IFT81, IFT88, IFTAP, IGF2, IGFBP2, IGFBP5, IGFBP6, IGFBP7, IGHMBP2, IGSF1, IGSF8, IGSF9, IGSF9B, IK, IKBKE, IL11RA, IL13RA1, IL17RA, IL17RB, IL1RAP, IL1RAPL1, IL27RA, IL4R, IL6ST, ILK, IMMP1L, IMPA2, IMPACT, INAFM1, INCENP, INF2, ING1, ING5, INHA, INHBA, INPP1, INPPL1, INTS9, IPCEF1, IQCC, IQGAP1, IQGAP2, IQGAP3, IQSEC1, IRAK2, IRF1, IRF3, IRF7, IRF9, IRGQ, IRX5, IRX6, ISG15, ISL1, ISOC1, ISOC2, ITFG1, ITGA1, ITGA11, ITGA2, ITGA4, ITGA7, ITGAV, ITGB1BP2, ITGB3BP, ITM2A, ITM2B, ITPA, ITPKB, ITSN1, IVD, IZUMO4, JAK2, JAKMIP3, JMJD7, JPT1, JPT2, KATNB1, KATNBL1, KAZALD1, KBTBD3, KCNAB3, KCNC4, KCNK13, KCNMB4, KCNN2, KCNN3, KCNQ1, KCNQ5, KCNV1, KCTD10, KCTD12, KDELR1, KDELR3, KDM4D, KDR, KGD4, KHDRBS3, KHK, KIAA0040, KIAA0319, KIAA0930, KIAA1671, KIF11, KIF13A, KIF13B, KIF14, KIF15, KIF18A, KIF20A, KIF20B, KIF22, KIF23, KIF24, KIF2C, KIF4A, KIFBP, KIFC1, KIFC3, KITLG, KLF10, KLF8, KLHDC7A (PMID 31533062)
- KLHDC9, KLHL13, KLHL15, KLHL3, KLHL31, KLHL35, KLHL4, KLHL41, KMT5C, KNL1, KNSTRN, KNTC1, KPNA2, KPTN, KRABD2, KREMEN1, KRT18, KRT19, KRT8, KRT80, KRT8P41, KRTAP5-1, KYAT1, L3HYPDH, LACC1, LAD1, LAGE3, LAMA4, LAMB1, LAMC2, LAP3, LARP7, LCAT, LDB3, LDHD, LDLRAD4, LDOC1, LGALS1, LGALS3, LGALS3BP, LGI2, LGI4, LGR4, LHFPL6, LIG1, LIMD2, LIN28B, LIN7B, LIN9, LINC00327, LINC00467, LINC00852, LINC01816, LINC01963, LINC02897, LIPE, LKAAEAR1, LMCD1, LMLN, LMNA, LMNB1, LMNB2, LMNTD2, LMO3, LMO7, LMOD1, LMOD2, LMOD3, LNP1, LNX2, LOH12CR2, LOX, LOXL1, LOXL2, LOXL3, LOXL4, LPAR3, LPCAT4, LPIN3, LRFN1, LRFN3, LRFN5, LRIG1, LRP5, LRR1, LRRC10, LRRC14B, LRRC20, LRRC37A4P, LRRC37A6P, LRRC38, LRRC43, LRRC49, LRRC4B, LRRC8B, LRRC8C, LRRC8C-DT, LRRK2, LRRN4, LRSAM1, LSMEM2, LTBP2, LTBP3, LTBP4, LURAP1, LURAP1L, LUZP1, LXN, LY6E, LY6G5C, LYL1, LYPD1, LYSMD2, LYSMD4, LZTS1, LZTS3, MACF1, MAD2L1, MAEL, MAGED2, MAGEL2, MAGOHB, MAML1, MAML2, MANEA, MANSC1, MAOB, MAP1A, MAP1LC3A, MAP3K12, MAP3K7CL, MAP3K9, MAP4K2, MAP7D3, MAP9, MAPDA, MAPK10, MAPK11, MAPK4, MAPK8IP1, MAPKBP1, MARCHF2, MARVELD1, MARVELD2, MAST1, MASTL, MATCAP1, MATN2, MB, MB21D2 (PMID 31533062)
- MBD5, MBNL3, MC1R, MCCC2, MCEE, MCF2L, MCM10, MCM2, MCM3, MCM4, MCM5, MCM6, MCM7, MCM8, MCRS1, MCTS1, MCUB, MDC1, MDFI, MDFIC, MDGA1, MDH1B, MDH2, MDK, ME3, MED10, MED12L, MED20, MEGF6, MEIS2, MEIS3P1, MELK, MEN1, MERTK, MEST, METRN, MEX3A, MEX3D, MFAP3, MFAP5, MFGE8, MFSD12, MFSD2A, MGAT4A, MGST1, MGST2, MGST3, MICAL2, MICOS13, MIEF2, MINDY4, MIR3936HG, MIR4453HG, MIS18A, MIS18BP1, MIXL1, MKI67, MLF1, MLIP, MLLT11, MLLT3, MMACHC, MMD, MMP1, MMP11, MMP14, MMP15, MMP2, MMP23B, MMP24, MMS22L, MND1, MOB3C, MOK, MOSPD3, MOV10, MPC2, MPDU1, MPHOSPH6, MPP1, MPP2, MPP3, MPPED2, MPV17L, MPZL1, MRE11, MRI1, MRPL13, MRPL35, MRPL46, MRPL50, MRPS28, MRTFA, MRTFB, MSH2, MSH5, MSN, MSRB1, MSS51, MSX2, MT3, MTBP, MTCH1, MTCL2, MTERF2, MTHFD1, MTIF3, MTRES1, MUC1, MVP, MXD3, MXRA8, MYBL1, MYBL2, MYBPC3, MYCN, MYCNOS, MYD88, MYEF2, MYH10, MYH7, MYL2, MYL3, MYL4, MYL6, MYMK, MYO18A, MYOCD, MYOF, MYOM1, MYOM2, MYOM3, MYORG, MYOZ1, MYPN, MYRF, MZT1, N4BP3, NAA10, NACC1, NACC2, NAGA, NAGS, NALF1, NANOG, NAP1L2, NAP1L3, NAP1L5, NAPRT, NASP (PMID 31533062)
- NAT1, NAT14, NAV1, NCALD, NCAM1, NCAM2, NCAPD2, NCAPD3, NCAPG, NCAPG2, NCAPH, NCCRP1, NCKAP5, NDC80, NDE1, NDN, NDRG2, NDRG3, NDST1, NDUFA1, NDUFA12, NDUFA2, NDUFA3, NDUFA8, NDUFAF1, NDUFB1, NDUFB6, NDUFS2, NDUFS5, NDUFV2, NDUFV3, NEB, NEBL, NECTIN2, NEDD4, NEFH, NEIL2, NEIL3, NEK2, NEK6, NELFCD, NEMF, NENF, NES, NET1, NETO2, NEU3, NEURL1B, NF2, NFIB, NFIC, NFIX, NFKB1, NFKBIB, NFS1, NHSL3, NIBAN2, NID2, NIPAL3, NIPSNAP1, NIT2, NKIRAS2, NKX3-2, NLGN1, NLGN3, NLRC5, NME3, NME4, NME5, NME7, NMRAL1, NNT, NOD1, NOLC1, NOS1AP, NOSTRIN, NOTCH2NLA, NPHP1, NPHP4, NPL, NPNT, NPPB, NR2C1, NRAP, NREP, NRL, NRP1, NRSN2, NRTN, NSG1, NSMCE2, NSMCE4A, NSUN3, NT5C3B, NT5DC1, NT5DC2, NTN1, NTN3, NUCB2, NUDCD2, NUDT10, NUDT11, NUDT13, NUDT16, NUDT16L1, NUDT17, NUDT6, NUDT8, NUF2, NUP188, NUP205, NUP62CL, NUSAP1, NUTM2A, NXPH2, NXPH3, NYNRIN, OAF, OAZ1, OAZ2, OCIAD2, OCLN, ODF2L, OGDH, OGFOD2, OIP5, OLA1, OLFM1, OLFM2, OLFML3, OPN3, OR13H1, OR2W3, ORAI2, ORC1, ORC2, ORC3, ORC6, ORMDL3, OSBPL7, OSCP1, OSGEPL1, OSR1, OSTF1, OSTM1, OTOGL, OTUD1, P2RX5, P2RX6, P3H3 (PMID 31533062)
- P4HTM, PA2G4, PABIR2, PABPC5, PACSIN1, PACSIN3, PAFAH1B3, PAFAH2, PAK1, PAK4, PAK6, PALLD, PALS1, PAM, PAPPA, PAPPA2, PAQR4, PAQR7, PAQR9, PARD6B, PARD6G, PARP1, PARP14, PARP3, PARP4, PARPBP, PASK, PBK, PBLD, PBX1, PBX3, PBXIP1, PCBP4, PCDHA4, PCDHA6, PCDHAC2, PCDHB11, PCDHB12, PCDHB13, PCDHB14, PCDHB15, PCDHB16, PCDHB19P, PCDHB2, PCDHB3, PCDHB6, PCDHB7, PCDHB9, PCDHGC4, PCGF3, PCLAF, PCLO, PCNA, PCOLCE2, PCP2, PCP4, PCP4L1, PCYT1B, PDE1B, PDE3B, PDGFB, PDGFRA, PDGFRL, PDIK1L, PDK2, PDK4, PDLIM1, PDLIM3, PDLIM4, PDPN, PDRG1, PDXP, PDZD11, PEA15, PEAK1, PEX11A, PEX11B, PEX11G, PEX16, PFDN1, PFKFB1, PFN4, PGAM2, PGAP1, PGBD2, PGBD4, PGCKA1, PGGHG, PGM2, PGM5-AS1, PGP, PGR, PGRMC2, PHACTR1, PHACTR2, PHETA1, PHF11, PHF19, PHKB, PHLDB2, PHLDB3, PHTF1, PHYHD1, PHYHIPL, PIERCE1, PIF1, PIGB, PIGN, PIGT, PIGZ, PIH1D2, PIK3AP1, PIK3IP1, PIK3R3, PIM1, PIMREG, PIN1, PINLYP, PIP4K2A, PIR, PJA1, PKIG, PKMYT1, PKN3, PKP2, PLAC1, PLAU, PLAUR, PLBD1, PLBD2, PLCB2, PLCB3, PLCD1, PLCD3, PLCE1, PLCG2, PLCXD1, PLCXD3, PLD2, PLD3, PLD5, PLEKHA4, PLEKHA7, PLEKHA8P1, PLEKHB1, PLEKHG1, PLEKHG7, PLEKHO1, PLIN3, PLK1 (PMID 31533062)
- PLK4, PLPP6, PLPP7, PLPPR2, PLPPR3, PLXNA4, PLXNC1, PM20D1, PM20D2, PMP22, PMPCB, PMS2P2, PMVK, PNMA2, PNMA8B, PNPO, POC1A, POC5, PODN, PODXL2, POGLUT3, POLA2, POLD1, POLD3, POLE, POLE2, POLQ, POLR1B, POLR1H, POLR2A, POLR2K, POLR2L, POMZP3, PON2, PORCN, POSTN, PPARG, PPIL1, PPM1B, PPM1E, PPM1K, PPOX, PPP1R14A, PPP1R18, PPP1R1A, PPP1R1B, PPP1R3A, PPP1R3G, PPP1R7, PPP2CA, PPP2R1A, PPP2R3A, PPP2R3C, PPP2R5D, PPP4R1L, PPP5C, PRAF2, PRC1, PRDM6, PRDX2, PRICKLE1, PRICKLE2, PRICKLE3, PRIM1, PRKACA, PRKAR1A, PRKAR2B, PRKD1, PRKD3, PROB1, PRORSD1P, PROS1, PRPF4, PRPS1, PRPSAP1, PRR11, PRR13, PRR19, PRRG3, PRRT2, PRRT3, PRRT4, PRRX1, PRSS23, PRSS35, PRSS8, PRTFDC1, PRX, PRXL2B, PSD3, PSMA2, PSMA3, PSMB1, PSMB4, PSMB7, PSMC1, PSMC2, PSMC3, PSMC3IP, PSMC5, PSMD14, PSMD4, PSRC1, PSTPIP2, PTCHD4, PTGFRN, PTGR1, PTK7, PTN, PTP4A3, PTPA, PTPN18, PTPN21, PTPN3, PTPRE, PTPRJ, PTPRK, PTPRN, PTPRU, PTTG1, PURG, PUS1, PUS7L, PUSL1, PWWP3B, PXDN, PXMP4, PXYLP1, PYCR3, PYGL, PYGM, PYGO1, PYM1, PYROXD2, QSOX1, RAB11B-AS1, RAB11FIP4, RAB13, RAB15, RAB1B, RAB27A, RAB30, RAB3D, RAB42, RAB6B, RAB8A, RABGAP1L, RABL3, RACGAP1, RAD51 (PMID 31533062)
- RAD51AP1, RAD54B, RAD54L, RAD9B, RAET1K, RAI14, RAMP1, RAMP2, RANBP1, RANBP6, RANGAP1, RAP1GAP, RAP1GAP2, RAPGEF3, RAPGEF4, RARB, RARG, RARRES2, RARS2, RASD2, RASGRP1, RASL10A, RASL11A, RASSF1, RASSF2, RASSF3, RASSF4, RASSF9, RBBP9, RBFOX1, RBFOX2, RBL1, RBM15, RBM3, RBM38, RBMS2, RBMS3, RBP1, RC3H1, RCN2, RCSD1, RDH5, RECK, RECQL, RECQL4, REEP6, RELN, RELT, REP15, REPS2, RERG, REX1BD, REXO5, RFC2, RFC3, RFC4, RFWD3, RFX5, RFXANK, RGL1, RGS10, RGS11, RGS5, RGS6, RHBDD3, RHBDF1, RHNO1, RHOB, RHOC, RHPN1-AS1, RIC3, RIC8B, RICTOR, RIDA, RIMKLB, RINT1, RIPK1, RIPK4, RIPOR2, RIPPLY2, RMDN1, RMI2, RNASEH2A, RNASEH2C, RNASET2, RND2, RNF113B, RNF115, RNF169, RNF175, RNF207, RNF215, RNF216P1, RNF38, RNF43, RNF5, RNFT1, RNLS, RNU12, ROBO1, ROBO2, ROGDI, ROMO1, ROR2, RPL39L, RPSA2, RRAS, RRAS2, RRM1, RRM2, RRP12, RTKN, RTKN2, RTL8B, RTL9, RTN4RL1, RUNDC3A, RUVBL2, RWDD3, RYR3, S100A16, S100A4, S1PR1, SAAL1, SAE1, SALL4, SAMD12, SAMD15, SAMD4A, SAMM50, SAP18, SAPCD1, SAPCD2, SARDH, SARM1, SARS2, SATB1, SBK1, SBK2, SC5D, SCAMP5, SCARF2, SCARNA3, SCD5, SCFD1, SCG5, SCML1, SCN2B, SCN4B, SCN8A (PMID 31533062)
- SCP2, SCUBE3, SDC1, SDC2, SDC4, SDSL, SEC14L1P1, SELENBP1, SELENOW, SELPLG, SEM1, SEMA3D, SEMA3E, SEMA3F, SEMA4A, SEMA4D, SEMA5A, SEMA5B, SEMA6B, SEMA6C, SEMA7A, SEPTIN3, SEPTIN9, SERHL2, SERP1, SERPINB1, SERPINB9, SERPINE1, SERPINF1, SERTAD1, SERTM1, SETMAR, SEZ6L2, SF3B4, SF3B6, SFMBT2, SFRP1, SFRP5, SFXN2, SFXN5, SGCA, SGCE, SGCG, SGMS1, SGMS2, SGO1, SGO2, SGSM2, SGSM3, SH2D4A, SH3BGR, SH3BGRL, SH3BGRL3, SH3BP1, SH3D19, SH3GL3, SH3PXD2A, SH3RF2, SH3RF3, SH3TC1, SH3TC2, SHANK1, SHCBP1, SHISA4, SHISA5, SHKBP1, SHLD1, SHROOM2, SHROOM4, SHTN1, SIDT2, SIPA1, SKA1, SKA2, SKA3, SKP2, SLC12A7, SLC12A9, SLC15A2, SLC16A1, SLC16A14, SLC16A2, SLC16A5, SLC16A9, SLC1A1, SLC1A3, SLC20A2, SLC22A17, SLC22A5, SLC24A1, SLC25A11, SLC25A20, SLC25A21, SLC25A22, SLC25A23, SLC25A25, SLC25A29, SLC25A35, SLC25A43, SLC25A45, SLC27A6, SLC29A3, SLC2A10, SLC2A12, SLC2A4RG, SLC2A8, SLC30A3, SLC31A2, SLC35A4, SLC35C1, SLC35D2, SLC35F1, SLC35G1, SLC38A3, SLC41A1, SLC43A2, SLC44A5, SLC46A1, SLC46A3, SLC47A1, SLC4A8, SLC5A1, SLC6A6, SLC7A7, SLC8A1, SLC8B1, SLCO5A1, SLF1, SLFN13, SLITRK4, SLMAP, SMAGP, SMARCAD1, SMARCD3, SMC2, SMC4, SMC5, SMCO1, SMDT1, SMG5, SMIM1, SMIM10, SMIM19, SMIM8, SMO, SMPD2, SMPDL3A, SMPDL3B, SMPX, SMS (PMID 31533062)
- SMTN, SMYD1, SNAP23, SNAP25, SNF8, SNORA23, SNORA27, SNORA2B, SNORA46, SNORA70B, SNORA74A, SNORA7B, SNPH, SNRPA, SNRPD1, SNRPF, SNTB2, SNX2, SNX21, SNX22, SNX33, SNX6, SOBP, SOCS3, SOD3, SORBS2, SORCS2, SORCS3, SORD, SOX13, SOX9, SPA17, SPAG5, SPARC, SPATA13, SPATA33, SPATA6, SPATS2, SPC24, SPC25, SPDL1, SPG11, SPHK2, SPHKAP, SPIN4, SPINT1, SPINT2, SPIRE2, SPMIP4, SPOCK1, SPR, SPRED3, SPRTN, SPRY3, SPSB4, SPTBN2, SPTLC3, SQOR, SRD5A1, SRD5A3, SRL, SRP14, SRPK3, SRRM4, SRSF1, SRSF12, SRSF3, SRSF7, SSC4D, SSH2, SSH3, SSPN, ST3GAL2, ST3GAL6, ST6GALNAC2, ST6GALNAC3, ST6GALNAC5, ST6GALNAC6, ST8SIA5, STARD13, STARD8, STAT2, STAT3, STAT4, STAT5A, STAT6, STBD1, STEAP2, STEAP3, STIL, STING1, STK16, STK17B, STK26, STMN1, STMN3, STON1, STON2, STOX1, STOX2, STRADA, STRIP2, STX17, STXBP2, STYXL2, SUCLG1, SUCLG2, SUGP1, SUGT1P3, SUGT1P4-STRA6LP-CCDC180, SULF1, SULT1A2, SULT1E1, SULT4A1, SUMO4, SUOX, SUPT20H, SUPT3H, SUPT6H, SUV39H1, SUV39H2, SVEP1, SVIL, SYNC, SYNDIG1, SYNE2, SYNGAP1, SYNPO2, SYNPO2L, SYPL2, SYT13, SYT7, SYT9, SYTL2, SYTL3, SYTL4, SYTL5, TACC2, TACC3, TAF9B, TAFA2, TAGLN, TAGLN2, TAMALIN, TAOK2, TAS2R30, TASP1, TATDN3, TBC1D1, TBCK (PMID 31533062)
- TBX2, TBX5, TCAF1, TCAP, TCEAL9, TCEANC, TCERG1, TCF19, TCF7L1, TCTN1, TCTN2, TCTN3, TDP1, TEC, TECRL, TEDC1, TEDC2, TEFM, TELO2, TENT5A, TENT5B, TFPI2, TGFB3, TGFBI, TGFBR3, TGM2, THAP10, THAP9, THEM4, THNSL1, THUMPD3, TIA1, TIAM2, TICRR, TIFA, TIGD1, TIGD7, TIMELESS, TIMM8B, TIMP1, TINAGL1, TIPIN, TIRAP, TK1, TLCD1, TLCD4, TLE3, TLE4, TM2D2, TM2D3, TM4SF1, TM6SF2, TMBIM4, TMCC3, TMEM102, TMEM106A, TMEM106C, TMEM11, TMEM117, TMEM120A, TMEM121B, TMEM139, TMEM144, TMEM14EP, TMEM158, TMEM160, TMEM168, TMEM176B, TMEM178A, FAABTP, TMEM198, TMEM205, TMEM220, TMEM237, TMEM240, TMEM245, TMEM35A, TMEM35B, TMEM50B, TMEM51, TMEM59L, TMEM67, TMEM71, TMEM72, TMEM74B, TMEM86A, TMEM88, TMEM98, TMLHE, TMOD2, TMSB4X, TMT1A, TIPE1, TNFRSF11B, TNFRSF12A, TNFRSF19, TNMD, TNNC1, TNNI1, TNNI3, TNNT1, TNNT2, TNPO2, TNRC18, TNS1, TNS2, TNS3, TOB2P1, TOE1, TOMM40L, TONSL, TOP2A, TOP3B, TOPORS, TOR1A, TP53I11, TP53I13, TP53INP2, TPI1P2, TPM2, TPM3, TPM3P9, TPM4, TPMT, TPRA1, TPST1, TPX2, TRA2A, TRA2B, TRAF1, TRAF3IP2, TRAFD1, TRAIP, TRAM1L1, TRDN, TRH, TRIB1, TRIM21, TRIM22, TRIM26, TRIM3, TRIM35, TRIM41, TRIM5, TRIM54, TRIM58, TRIM59, TRIM68, TRIM9, TRIP13 (PMID 31533062)
- TRIQK, TRMT10A, TRMT13, TRMT2B, TRMT61B, TRMU, TRO, TROAP, TRPC4, TRPS1, TRPV3, TRUB2, TSC22D2, TSG1, TSHZ2, TSLP, TSPAN1, TSPAN15, TSPAN18, TSPAN33, TSPAN5, TSPYL3, TSPYL1, TSPYL5, TTC12, TTC23, TTC28, TTC32, TTC38, TTC39A, TTC3P1, TTC7A, TTC8, TTF2, TTK, TTYH2, TUBA1A, TUBA1B, TUBA1C, TUBA4A, TUBB, TUBB3, TUBB4A, TUBB4B, TUBG2, TUBGCP4, TUFM, TUT1, TWIST1, TXLNB, TXNDC15, TXNDC16, TXNDC17, TXNIP, TXNRD2, TYMS, TYMSOS, TYSND1, TYW1B, UACA, UBA5, UBAP1, UBB, UBE2C, UBE2H, UBE2I, UBE2N, UBE2Q2, UBE2S, UBE2T, UBL7, UBLCP1, UBR4, UFC1, UFD1, UGCG, UGP2, UGT8, UHRF1, ULBP3, ULK4, ULK4P2, UNC13D, UNC45A, UNG, UQCC3, UQCRC1, UQCRFS1, UQCRHL, UQCRQ, URM1, UROD, UROS, USB1, USP11, USP19, USP2, USP27X, USP35, USP49, USP5, UST-AS1, UTP14A, UTS2R, VAMP5, VANGL1, VANGL2, VASN, VASP, VAT1L, VCAM1, VCL, VCP, VDAC3, VESTAR, VGLL4, VMAC, VPS33B, VPS37B, VPS45, VPS50, VRK1, VRK2, VSNL1, VSTM2L, VSTM4, VWA5A, VWA7, WASF3, WASHC3, WBP1, WDHD1, WDR12, WDR17, WDR31, WDR62, WDR76, WDR77, WDR90, WEE1, WHAMMP3, WNT5A, WRAP53, WWC1, WWTR1, XIRP2, XK, XKR4, XKR5, XKR6 (PMID 31533062)
- XKR8, XPNPEP3, XPO4, XPR1, XRCC1, XRCC2, XRCC3, XRRA1, XYLB, XYLT1, YAF2, YBX2, YEATS4, YIF1B, YIPF1, YPEL2, YPEL3, ZBED1, ZBTB7C, ZBTB8B, ZC2HC1C, ZC3H12B, ZC3H3, ZC3HAV1, ZC3HAV1L, ZC3HC1, ZC4H2, ZCCHC17, ZDHHC12, ZDHHC24, ZFHX4, ZFP14, ZFP37, ZGPAT, ZHX2, ZKSCAN7, ZMYND10, ZNF100, ZNF101, ZNF117, ZNF138, ZNF154, ZNF182, ZNF185, ZNF189, ZNF200, ZNF214, ZNF22, ZNF224, ZNF226, ZNF230, ZNF233, ZNF235, ZNF24, ZNF254, ZNF267, ZNF280C, ZNF286A, ZNF300, ZNF304, ZNF326, ZNF331, ZNF341, ZNF343, ZNF350, ZNF367, ZNF37BP, ZNF429, ZNF43, ZNF436, ZNF438, ZNF440, ZNF442, ZNF444, ZNF446, ZNF45, ZNF454, ZNF462, ZNF469, ZNF483, ZNF485, ZNF491, ZNF500, ZNF513, ZNF518A, ZNF519, ZNF536, ZNF542P, ZNF562, ZNF563, ZNF57, ZNF573, ZNF585B, ZNF596, ZNF605, ZNF649, ZNF670, ZNF671, ZNF674-AS1, ZNF678, ZNF680, ZNF684, ZNF695, ZNF697, ZNF702P, ZNF708, ZNF709, ZNF713, ZNF714, ZNF738, ZNF747, ZNF764, ZNF776, ZNF784, ZNF788P, ZNF789, ZNF793, ZNF813, ZNF814, ZNF823, ZNF826P, ZNF83, ZNF836, ZNF85, ZNF850, ZNF883, ZNF92, ZNF93, ZRANB3, ZSCAN20, ZSCAN22, ZSCAN26, ZSCAN5A, ZSWIM6, ZW10, ZWILCH, ZWINT (PMID 31533062)
- CSF2, CXCL8 (PMID 27560553)
- COL1A1 (PMID 27235791)
- NFE2L2 (PMID 39613054)
- POLG (PMID 26385865)

Sunitinib results in decreased expression of protein:
- AKT1, BRAF, KRAS, MAPK1, MAPK3, VEGFA (PMID 39025287)
- FLT4, VEGFC (PMID 18669461)
- POLG (PMID 26385865)

Sunitinib results in decreased activity of protein:
- KCNH2, RPS6KA1, RPS6KA3, SCN5A (PMID 21906609)
- CACNA1C (PMID 23707608)
- CSF1R (PMID 36368339)

Sunitinib results in decreased phosphorylation of protein:
- MAPK1, MAPK3 (PMID 27560553)
- ACACA (PMID 23707608)
- PDGFRB (PMID 35443205)

Sunitinib results in increased activity of protein:
- AHR (PMID 23288144)
- CASP3 (PMID 39613054)

Sunitinib results in increased cleavage of protein:
- CASP3, CASP7 (PMID 21906609)

Sunitinib results in decreased phosphorylation of protein mutant form:
- FLT3, PDGFRA (PMID 21482694)

Sunitinib results in decreased secretion of protein:
- MMP2, PLAU (PMID 39025287)

Sunitinib results in increased expression of protein:
- PGF, VEGFA (PMID 18669461)

Sunitinib results in increased secretion of protein:
- GPT (PMID 29655783)

Sunitinib results in decreased localization of protein:
- SOX17 (PMID 24154490)

Sunitinib binds to protein:
- YY1 (PMID 39368342)

Interactions in context:
- Sunitinib inhibits the reaction [ABCG2 results in decreased abundance of and results in decreased susceptibility to Doxorubicin] (PMID 19232821)
- Sunitinib inhibits the reaction [ABCG2 results in decreased susceptibility to Topotecan] (PMID 19232821)
- Sunitinib inhibits the reaction [ABCG2 results in increased export of Methotrexate] (PMID 19232821)
- [Resveratrol results in decreased activity of AHR protein] inhibits the reaction [Sunitinib results in increased expression of CYP1A1 mRNA] (PMID 23288144)
- [Sunitinib results in increased activity of AHR protein] which results in increased expression of CYP1A1 (PMID 23288144)
- AICA ribonucleotide inhibits the reaction [Sunitinib results in increased cleavage of CASP3 protein] (PMID 21906609)
- Metformin inhibits the reaction [Sunitinib results in increased cleavage of CASP3 protein] (PMID 21906609)
- AICA ribonucleotide inhibits the reaction [Sunitinib results in increased cleavage of CASP7 protein] (PMID 21906609)
- Metformin inhibits the reaction [Sunitinib results in increased cleavage of CASP7 protein] (PMID 21906609)
- CXCL8 polymorphism affects the susceptibility to Sunitinib (PMID 26387812)
- PTEN protein inhibits the reaction [Sunitinib results in increased expression of and results in increased secretion of CXCL8 protein] (PMID 22532600)
- Sunitinib results in increased expression of and results in increased secretion of CXCL8 protein (PMID 22532600)
- temsirolimus inhibits the reaction [Sunitinib results in increased expression of and results in increased secretion of CXCL8 protein] (PMID 22532600)
- Dactinomycin inhibits the reaction [Sunitinib results in increased expression of CYP1A1 mRNA] (PMID 23288144)
- Sunitinib results in increased expression of and results in increased activity of CYP1A1 protein (PMID 23288144)
- CYP1A2 protein results in increased chemical synthesis of Sunitinib metabolite (PMID 29847931)
- CYP1A2 protein results in increased metabolism of Sunitinib (PMID 29847931)
- [CYP1A2 protein results in increased metabolism of Sunitinib] which results in increased chemical synthesis of Sunitinib metabolite (PMID 29847931)
- CYP3A4 protein results in increased metabolism of Sunitinib (PMID 29847931)
- [CYP3A4 protein results in increased metabolism of Sunitinib] which results in increased chemical synthesis of SU 12662 (PMID 29847931)
- [Sunitinib co-treated with 1-(4-((2-(2-aminopyrimidin-5-yl)-7-methyl-4-morpholinothieno(3,2-d)pyrimidin-6-yl)methyl)piperazin-1-yl)-2-hydroxypropan-1-one] results in decreased phosphorylation of EIF4EBP1 protein (PMID 22532600)
- [Sunitinib co-treated with GSK690693] results in decreased phosphorylation of EIF4EBP1 protein (PMID 22532600)
- [Sunitinib co-treated with temsirolimus] results in decreased phosphorylation of EIF4EBP1 protein (PMID 22532600)
- GOLPH3 protein results in increased susceptibility to Sunitinib (PMID 38828452)
- IL13 polymorphism affects the susceptibility to Sunitinib (PMID 26387812)
- PTEN protein inhibits the reaction [Sunitinib results in increased expression of and results in increased secretion of IL6 protein] (PMID 22532600)
- Sunitinib results in increased expression of and results in increased secretion of IL6 protein (PMID 22532600)
- temsirolimus inhibits the reaction [Sunitinib results in increased expression of and results in increased secretion of IL6 protein] (PMID 22532600)
- mirdametinib promotes the reaction [Sunitinib results in decreased phosphorylation of MAPK1 protein] (PMID 27560553)
- mirdametinib promotes the reaction [Sunitinib results in decreased phosphorylation of MAPK3 protein] (PMID 27560553)
- Sunitinib binds to and results in decreased activity of PGR protein (PMID 25752796)
- POLG affects the susceptibility to Sunitinib (PMID 26385865)
- PTEN protein results in increased susceptibility to Sunitinib (PMID 22532600)
- Sunitinib binds to and results in decreased activity of THRA protein (PMID 25752796)
- [Sunitinib co-treated with 1-(4-((2-(2-aminopyrimidin-5-yl)-7-methyl-4-morpholinothieno(3,2-d)pyrimidin-6-yl)methyl)piperazin-1-yl)-2-hydroxypropan-1-one] results in decreased phosphorylation of TSC2 protein (PMID 22532600)
- [Sunitinib co-treated with GSK690693] results in decreased phosphorylation of TSC2 protein (PMID 22532600)
- [Sunitinib co-treated with temsirolimus] results in decreased phosphorylation of TSC2 protein (PMID 22532600)

Effects on cell and tissue processes:
- Sunitinib results in increased activation of cysteine-type endopeptidase activity involved in apoptotic process, in Hepatocytes, Cells, Cultured (PMID 29655783)
- Sunitinib results in increased apoptotic process, in HCT116 Cells (PMID 39025287)
- Sunitinib results in increased apoptotic process, in Colon, Cell Line, Tumor (PMID 39025287)
- Sunitinib results in decreased ATP biosynthetic process, in Hepatocytes, Cells, Cultured (PMID 29655783)
- Sunitinib affects ATP metabolic process, in Pluripotent Stem Cells, Myocytes, Cardiac (PMID 39971086)
- [Sunitinib affects ATP metabolic process] which results in decreased abundance of Adenosine Triphosphate, in Pluripotent Stem Cells, Myocytes, Cardiac (PMID 39971086)
- phosphatidylinositol 3,4,5-triphosphate inhibits the reaction [Sunitinib affects calcium-mediated signaling], in Pluripotent Stem Cells, Myocytes, Cardiac (PMID 31025080)
- PIK3CA protein inhibits the reaction [Sunitinib affects calcium-mediated signaling], in Pluripotent Stem Cells, Myocytes, Cardiac (PMID 31025080)
- Sunitinib affects calcium-mediated signaling, in Pluripotent Stem Cells, Myocytes, Cardiac (PMID 31025080)
- phosphatidylinositol 3,4,5-triphosphate inhibits the reaction [Sunitinib results in decreased cardiac muscle cell contraction], in Pluripotent Stem Cells, Myocytes, Cardiac (PMID 31025080)
- PIK3CA protein inhibits the reaction [Sunitinib results in decreased cardiac muscle cell contraction], in Pluripotent Stem Cells, Myocytes, Cardiac (PMID 31025080)
- Sunitinib results in decreased cardiac muscle cell contraction, in Induced Pluripotent Stem Cells, Myocytes, Cardiac (PMID 25538221)
- Sunitinib results in decreased cardiac muscle cell contraction, in Pluripotent Stem Cells, Myocytes, Cardiac (PMID 31025080)
- Sunitinib results in increased cell death, in Blood, Cell Line, Tumor (PMID 27099147)
- Sunitinib results in decreased cell migration, in Human Umbilical Vein Endothelial Cells (PMID 25111127)
- Chloroquine promotes the reaction [Sunitinib results in decreased cell population proliferation], in MCF-7 Cells (PMID 24751611)
- Chloroquine promotes the reaction [Sunitinib results in decreased cell population proliferation], in Breast, Cell Line, Tumor (PMID 24751611)
- Chloroquine promotes the reaction [Sunitinib results in decreased cell population proliferation], in HeLa Cells (PMID 24751611)
- Chloroquine promotes the reaction [Sunitinib results in decreased cell population proliferation], in Caco-2 Cells (PMID 24751611)
- Chloroquine promotes the reaction [Sunitinib results in decreased cell population proliferation], in HCT116 Cells (PMID 24751611)
- Chloroquine promotes the reaction [Sunitinib results in decreased cell population proliferation], in Hep G2 Cells (PMID 24751611)
- Chloroquine promotes the reaction [Sunitinib results in decreased cell population proliferation], in Larynx, Cell Line, Tumor (PMID 24751611)
- Chloroquine promotes the reaction [Sunitinib results in decreased cell population proliferation], in Prostate, Cell Line, Tumor (PMID 24751611)
- Sunitinib inhibits the reaction [fascaplysine analog results in decreased cell population proliferation], in Breast, Cell Line, Tumor (PMID 28756150)
- Sunitinib results in decreased cell population proliferation, in MCF-7 Cells (PMID 24751611)
- Sunitinib results in decreased cell population proliferation, in Breast, Cell Line, Tumor (PMID 24751611)
- Sunitinib results in decreased cell population proliferation, in HeLa Cells (PMID 24751611)
- Sunitinib results in decreased cell population proliferation, in Caco-2 Cells (PMID 24751611)
- Sunitinib results in decreased cell population proliferation, in HCT116 Cells (PMID 24751611)
- Sunitinib results in decreased cell population proliferation, in Hep G2 Cells (PMID 24751611)
- Sunitinib results in decreased cell population proliferation, in Larynx, Cell Line, Tumor (PMID 24751611)
- Sunitinib results in decreased cell population proliferation, in Prostate, Cell Line, Tumor (PMID 24751611)
- Sunitinib results in increased cell population proliferation, in Breast, Cell Line, Tumor (PMID 28756150)
- mirdametinib promotes the reaction [Sunitinib results in decreased cellular metabolic process], in Kidney, Cell Line, Tumor (PMID 27560553)
- Sunitinib results in decreased cellular metabolic process, in Kidney, Cell Line, Tumor (PMID 27560553)
- Sunitinib results in decreased cellular metabolic process, in HCT116 Cells (PMID 39025287)
- Sunitinib results in decreased cellular metabolic process, in Colon, Cell Line, Tumor (PMID 39025287)
- Sunitinib results in increased detection of oxidative stress, in Kidney, Cell Line, Transformed (PMID 39613054)
- Sunitinib results in decreased heart contraction, in Pluripotent Stem Cells, Myocytes, Cardiac (PMID 31533062)
- Sunitinib results in increased negative regulation of cell population proliferation, in Brain, Pericytes (PMID 35443205)
- Sunitinib affects negative regulation of RNA biosynthetic process, in MCF-7 Cells (PMID 23288144)
- Sunitinib results in increased positive regulation of apoptotic process, in Induced Pluripotent Stem Cells, Myocytes, Cardiac (PMID 32877659)
- Sunitinib results in increased positive regulation of cell death, in Brain, Pericytes (PMID 35443205)
- Sunitinib results in decreased positive regulation of protein import into nucleus, in Pluripotent Stem Cells, Cells, Cultured (PMID 24154490)
- Sunitinib results in increased reactive oxygen species metabolic process, in Kidney, Cell Line, Transformed (PMID 39613054)
- [Sunitinib results in increased reactive oxygen species metabolic process] which results in increased abundance of Reactive Oxygen Species, in Kidney, Cell Line, Transformed (PMID 39613054)
- Sunitinib affects regulation of cardiac muscle cell contraction, in Pluripotent Stem Cells, Myocytes, Cardiac (PMID 25237062)
- Sunitinib affects regulation of mitochondrial membrane potential, in Kidney, Cell Line, Transformed, Mitochondria (PMID 39613054)
- [mirdametinib results in increased response to antineoplastic agent] which results in increased susceptibility to Sunitinib, in Kidney, Cell Line, Tumor (PMID 27560553)
- Sunitinib results in decreased sarcomere organization, in Pluripotent Stem Cells, Myocytes, Cardiac (PMID 31533062)
- Sunitinib results in decreased thyroid hormone transport, in Madin Darby Canine Kidney Cells (PMID 28119167)
